small subunit ribosomal protein S1
KEGG ortholog K02945
Symbol: RP-S1, rpsA

Pathways
- Ribosome (map03010)

Functional classification
- KEGG Orthology (KO) > Brite Hierarchies > Protein families: genetic information processing > Ribosome
- Ribosome > Ribosomal proteins > Mitochondria/ Chloroplast > Small subunit
- Ribosome > Ribosomal proteins > Bacteria > Small subunit
- Ribosomal proteins [br01610.html] > Ribosomal proteins in prokaryotes and eukaryotes

Genes in model organisms
- Arabidopsis thaliana (thale cress): PDE338, RPS1
- Escherichia coli K-12 MG1655: rpsA
- Bacillus subtilis subsp. subtilis 168: rpsA
- Oryza sativa japonica (Japanese rice): 4324446, 4332652, 4339443
- Mycobacterium tuberculosis H37Rv: rpsA
- Pseudomonas aeruginosa PAO1: rpsA
- Synechocystis sp. PCC 6803: rps1

Cross-references
- COG: COG0539
- GO: 0022627

References
- Skorski P et al. The highly efficient translation initiation region from the Escherichia coli rpsA gene lacks a shine-dalgarno element. J Bacteriol 188:6277-85 (2006) doi:10.1128/JB.00591-06
